5-(alpha-methyl-4-bromobenzylamino)phosphonomethyl-1,4-dihydroquinoxaline-2,3-dione
Rattus norvegicus, Comparative Toxicogenomics Database, MeSH C498554

5-(alpha-methyl-4-bromobenzylamino)phosphonomethyl-1,4-dihydroquinoxaline-2,3-dione results in decreased activity of protein:
- Grin2a (PMID 16822975)

Effects on cell and tissue processes:
- 5-(alpha-methyl-4-bromobenzylamino)phosphonomethyl-1,4-dihydroquinoxaline-2,3-dione inhibits the reaction [cyanuric acid affects synaptic signaling], in CA1 Region, Hippocampal (PMID 34757177)
